Reaction: Hyocholic acid-24glucuronide, HCA-24G + UDP = Hyocholic acid + UDP-alpha-D-glucuronate
Not balanced or not checked.

The same reaction in each source database:
- BiGG: UDP C9H11N2O12P2 + Hyocholic acid-24glucuronide, HCA-24G = UDP-D-glucuronate + Hyocholic acid; gamma-Muricholate

Names: UDP-Glucuronosyltransferase (UGT) cytosolic (hyocholic acid); UDP-Glucuronosyltransferase (UGT) (hyocholic acid)

Source identifiers: BiGG HCA24GSc, BiGG HCA24GSr
MetaNetX MNXR158096
